3 reactions in ModelSEED biochemistry, ordered through shared intermediates.

1. Catechol:oxygen 2,3-oxidoreductase (decyclizing) (rxn00587): O2 + Catechol => H+ + 2-Hydroxymuconic semialdehyde. EC 1.13.11.2
2. HOD hydrolase (rxn18913): H2O + 2-Hydroxymuconic semialdehyde => Formate + H+ + 2-keto-4-pentenoate. EC 3.7.1.9; dG'0 -14.0 +/- 0.5 kcal/mol (eQuilibrator)
3. unnamed reaction (rxn41021): H2O + 2-Hydroxymuconic semialdehyde => Formate + H+ + (2Z)-2-hydroxypenta-2,4-dienoate. EC 3.7.1.9; dG'0 -9.5 +/- 0.5 kcal/mol (eQuilibrator)

These steps belong to the MetaCyc pathway catechol degradation to 2-hydroxypentadienoate I.
Classes: Benzoate Degradation; Mandelate Degradation; Catechol Degradation; Toluene Degradation; Aromatic Compound Degradation; Degradation/Utilization/Assimilation
Contained in: catechol degradation I (meta-cleavage pathway); naphthalene degradation to acetyl-CoA; meta cleavage pathway of aromatic compounds; toluene degradation IV (aerobic) (via catechol); mandelate degradation to acetyl-CoA; superpathway of aerobic toluene degradation; superpathway of aromatic compound degradation via 3-oxoadipate; superpathway of aromatic compound degradation via 2-hydroxypentadienoate